Organism: Homo sapiens
Source: CollecTRI2
Regulator class: DNA-binding transcription factor
Content: signed links from curated resources and from text mining of abstracts (ExTRI2); counts in brackets are statements of an increase or a decrease

Repressed targets (6):
- TTF1 (transcription termination factor 1): ExTRI2; PMID 31238008
- DCTN6 (dynactin subunit 6): ExTRI2; PMID 23871831
- RAC3 (Rac family small GTPase 3): ExTRI2; PMID 24684802
- CDH1 (cadherin 1): ExTRI2 (0 up, 4 down); PMID 24684802
- RHOA (ras homolog family member A): ExTRI2 (0 up, 2 down); PMID 23871831
- RAC1 (Rac family small GTPase 1): ExTRI2 (0 up, 3 down); PMID 33053230, 23512198, 23871831

Targets with no sign in the literature, given a negative sign by the database's default rules (2):
- CIZ1 (CDKN1A interacting zinc finger protein 1): ExTRI2; PMID 37954363
- SNHG10 (small nucleolar RNA host gene 10): ExTRI2; PMID 33298070

Regulator: FBXL19 (F-box and leucine rich repeat protein 19)
